Organism: Brucella suis biovar 1 (strain 1330)

Member: Apolipoprotein N-acyltransferase, gene lnt (BR2158), UniProt Q8FXT9, EC 2.3.1.269
  N-terminal S-1,2-diacyl-sn-glyceryl-L-cysteinyl-[lipoprotein] + a glycerophospholipid = N-acyl-S-1,2-diacyl-sn-glyceryl-L-cysteinyl-[lipoprotein] + a 2-acyl-sn-glycero-3-phospholipid + H(+) [RHEA:48228]
  Location: Cell inner membrane; Multi-pass membrane protein
  Evidence for the pathway: by sequence model

Pathway: lipoprotein biosynthesis (N-acyl transfer) (protein modification) in Brucella suis biovar 1 (strain 1330).
